Reaction: O2 + Anthranilate + Tetrahydrobiopterin <-> H2O + 6,7-Dihydrobiopterin + 3-Hydroxyanthranilate (SABIO-RK)